Regulon: PhoP regulon
Species: Escherichia coli str. K-12 substr. MG1655
Database: CollecTF
Regulator gene: P23836, DNA-binding transcriptional dual regulator PhoP

Activated targets (13):
- gadY (b4452), ncRNA: site TTATAAACATAAGCTATACGCTG at NC_000913.2:3662821-3662843, Beta-gal reporter assay, DNA-array expression analysis, DNAse footprinting, Machine learning prediction, PSSM site search [PMID:15703297 ], PMID 15703297; site CAGCGTATAGCTTATGTTTATAA at NC_000913.2:3662821-3662843, DNA-array expression analysis, Machine learning prediction, PSSM site search [PMID:15703297 ], PMID 15703297
- mipA (b1782), MltA-interacting protein: site CATTAATTATGCAAAATTTATGG at NC_000913.2:1864672-1864694, DNA-array expression analysis, Machine learning prediction, PSSM site search [PMID:15703297 ], PMID 15703297; site ATTTGTTTAAGGAATGATTAATT at NC_000913.2:1864497-1864519, DNA-array expression analysis, Machine learning prediction, PSSM site search [PMID:15703297 ], PMID 15703297
- ompT (b0565), omptin family outer membrane protease OmpT: site CACTGTTTATATTTTGTTTAGTA at NC_000913.2:584937-584959, DNA-array expression analysis, Machine learning prediction, PSSM site search [PMID:15703297 ], PMID 15703297; site ACATATTGCTCCACTGTTTATAT at NC_000913.2:584926-584948, DNA-array expression analysis, Machine learning prediction, PSSM site search [PMID:15703297 ], PMID 15703297
- yrbL (b3207), protein kinase-like domain-containing protein YrbL: site CATTGTTTAGGTTTTGTTTAAGT at NC_000913.2:3346404-3346426, DNA-array expression analysis, Machine learning prediction, PSSM site search [PMID:15703297 ], PMID 15703297
- insH8 (b2192), IS5 transposase and trans-activator: site CAGTTTTTAAAAACTGTTTAAAG at NC_000913.2:2288280-2288302, DNA-array expression analysis, Machine learning prediction, PSSM site search [PMID:15703297 ], PMID 15703297
- phoP (b1130), DNA-binding transcriptional dual regulator PhoP: site GCTGGTTTATTTAATGTTTACCC at NC_000913.2:1189728-1189750, DNA-array expression analysis, Machine learning prediction, PSSM site search [PMID:15703297 ], PMID 15703297
- mgtA (b4242), Mg(2(+)) importing P-type ATPase: site TCTGGTTTATCGTTGGTTTAGTT at NC_000913.2:4465341-4465363, DNA-array expression analysis, Machine learning prediction, PSSM site search [PMID:15703297 ], PMID 15703297
- pmrD (b2259), signal transduction protein PmrD: site TGCCGTTGATAAAGAGTTTATCT at NC_000913.2:2371609-2371631, DNA-array expression analysis, Machine learning prediction, PSSM site search [PMID:15703297 ], PMID 15703297
- gadE (b3512), DNA-binding transcriptional activator GadE: site TGCTATTTACAAGCTGATAACAA at NC_000913.2:3656169-3656191, DNA-array expression analysis, Machine learning prediction, PSSM site search [PMID:15703297 ], PMID 15703297
- nmpC (b0553), pseudo: site TGTTATTTTTAGCCGGTTTAAAT at NC_000913.2:576298-576320, DNA-array expression analysis, Machine learning prediction, PSSM site search [PMID:15703297 ], PMID 15703297
- ygdR (b2833), DUF903 domain-containing lipoprotein YgdR: site AGATATATAACGTCGGTTTATAA at NC_000913.2:2969230-2969252, DNA-array expression analysis, Machine learning prediction, PSSM site search [PMID:15703297 ], PMID 15703297
- mgrB (b1826), PhoQ kinase inhibitor: site ACATAGTTAGGCGCTGTTTAACT at NC_000913.2:1906838-1906860, DNA-array expression analysis, Machine learning prediction, PSSM site search [PMID:15703297 ], PMID 15703297
- yebO (b1825), uncharacterized protein YebO: site ACATAGTTAGGCGCTGTTTAACT at NC_000913.2:1906838-1906860, DNA-array expression analysis, Machine learning prediction, PSSM site search [PMID:15703297 ], PMID 15703297

Repressed targets (3):
- hdeD (b3511), acid-resistance membrane protein: site TTCTGTATATGTCATGTTGATGG at NC_000913.2:3654835-3654857, DNA-array expression analysis, Machine learning prediction, PSSM site search [PMID:15703297 ], PMID 15703297
- ompX (b0814), outer membrane protein X: site GCTGGTTGAGCATTTGTTGAAAA at NC_000913.2:849381-849403, DNA-array expression analysis, Machine learning prediction, PSSM site search [PMID:15703297 ], PMID 15703297
- yiaG (b3555), putative DNA-binding transcriptional regulator YiaG: site ATTTGTTGTTTCATTGTTAAAAA at NC_000913.2:3717209-3717231, DNA-array expression analysis, Machine learning prediction, PSSM site search [PMID:15703297 ], PMID 15703297

Targets with both effects (4):
- hdeA (b3510), periplasmic acid stress chaperone HdeA: site CCATCAACATGACATATACAGAA at NC_000913.2:3654835-3654857, Beta-gal reporter assay, DNA-array expression analysis, DNAse footprinting, Machine learning prediction, PSSM site search [PMID:15703297 ], PMID 15703297; site TTCTGTATATGTCATGTTGATGG at NC_000913.2:3654835-3654857, DNA-array expression analysis, Machine learning prediction, PSSM site search [PMID:15703297 ], PMID 15703297
- ybjX (b0877), DUF535 domain-containing protein YbjX: site TGATATTTCGTTGAAGTTAATGA at NC_000913.2:918402-918424, DNA-array expression analysis, Machine learning prediction, PSSM site search [PMID:15703297 ], PMID 15703297; site CACTATTGATGTTTGGTTAAGAT at NC_000913.2:918349-918371, DNA-array expression analysis, Machine learning prediction, PSSM site search [PMID:15703297 ], PMID 15703297; site TTTTGTTGATATTTCGTTGAAGT at NC_000913.2:918396-918418, DNA-array expression analysis, Machine learning prediction, PSSM site search [PMID:15703297 ], PMID 15703297
- slyB (b1641), outer membrane lipoprotein SlyB: site TGGTATTCACGAAAAGTTTATGT at NC_000913.2:1717667-1717689, DNA-array expression analysis, Machine learning prediction, PSSM site search [PMID:15703297 ], PMID 15703297; site TTTTGTTTATAATTGGTTGATCC at NC_000913.2:1717757-1717779, DNA-array expression analysis, Machine learning prediction, PSSM site search [PMID:15703297 ], PMID 15703297
- rstA (b1608), DNA-binding transcriptional regulator RstA: site ACCTGATGAAAACTTGTTTAGAA at NC_000913.2:1680096-1680118, DNA-array expression analysis, Machine learning prediction, PSSM site search [PMID:15703297 ], PMID 15703297; site ACTTGTTTAGAAACGATTGATAG at NC_000913.2:1680107-1680129, DNA-array expression analysis, Machine learning prediction, PSSM site search [PMID:15703297 ], PMID 15703297
